MIBiG BGC0000297: aeruginoside 126B, aeruginoside 126A

Organism: Planktothrix agardhii NIVA-CYA 126 (NCBI taxon 213624)
Biosynthetic class: NRPS, Type I; PKS; saccharide, hybrid/tailoring
Locus: AM071396.2. Evidence linking the locus to the compound: Knock-out studies; Enzymatic assays
Annotation: completeness complete, quality questionable.

Compounds
- aeruginoside 126B: C34H54N6O9, 690.3952 Da; SMILES CC(C)C[C@@H](NC(=O)[C@H](O)CC1=CC=CC=C1)C(=O)N1[C@H]2C[C@@H](CC[C@H]2C[C@H]1C(=O)NCCCCNC(N)=N)O[C@H]1OC[C@@H](O)[C@H](O)[C@H]1O; database ids npatlas:NPA08514
- aeruginoside 126A: C36H54N6O9, 714.3952 Da; SMILES CC(C)C[C@@H](NC(=O)[C@H](O)CC1=CC=CC=C1)C(=O)N1[C@H]2C[C@@H](CC[C@H]2C[C@H]1C(=O)NCCC1=CCN(C1)C(N)=N)O[C@H]1OC[C@@H](O)[C@H](O)[C@H]1O; bioactivity: inhibitor; database ids npatlas:NPA06922

Assembly line
Module 1 on aerB (NRPS type1): condensation (LCL) - adenylation selecting leucine [Sequence-based prediction] - epimerase
Module 2 on aerG (NRPS type1): condensation (DCL) - adenylation selecting 2-carboxy-6-hydroxyoctahydroindole

Genes, in cluster order
- ORF2 (CAM59600.1): hypothetical protein
- aerA (CAM59601.1): non-ribosomal peptide synthetase/polyketide synthase hybrid enzyme. predicted role: biosynthetic; domain order CAL_domain - PKS_KR - PCP
- aerB (CAJ21198.2): non-ribosomal peptide synthetase. predicted role: biosynthetic; domain order Condensation_LCL - AMP-binding - PCP - Epimerization - TIGR01720 - NRPS-COM_Cterm
- ORF3 (CAM59602.1): hypothetical protein
- aerC (CAJ21199.2): putative oxygenase
- aerD (CAM59603.1): Prephenate decarboxylase. role: precursor biosynthesis (shown by knock-out; activity assay)
- aerE (CAM59604.1): hypothetical protein. role: precursor biosynthesis (shown by knock-out)
- aerF (CAM59605.1): putative reductase. role: precursor biosynthesis (shown by knock-out); domain order PKS_KR
- aerG (CAM59606.1): non-ribosomal peptide synthetase. predicted role: biosynthetic; domain order NRPS-COM_Nterm - Condensation_DCL - AMP-binding - PCP - Condensation_LCL - PCP
- aerH (CAM59607.1): putative dioxygenase. predicted role: biosynthetic, additional; domains 2OG-FeII_Oxy
- aerI (CAM59608.1): putative glycosyltransferase. role: tailoring; domains Glycos_transf_1
- ORF4 (CAM59609.1): hypothetical protein
- ORF5 (CAM59610.1): hypothetical protein
- ORF6 (CAM59611.1): hypothetical protein
- ORF7 (CAM59612.1): hypothetical protein
- ORF8 (CAM59613.1): hypothetical protein. predicted role: biosynthetic, additional
- ORF9 (CAM59614.1): hypothetical protein

References: PMID 17524987, PMID 20863139, PMID 19201978